Nrk: innate immunity interactions
Curated in InnateDB. Organism: Mus musculus.

- Eed physically associates with Nrk (physical association). coimmunoprecipitation, stem cell, embryo, PMID 24457600